# NAD(P)H-flavin reductase (fre, b3844, UniProt P0AEN1); also called Aquacobalamin reductase, FMN reductase, Ferrisiderophore reductase C, NAD(P)H:flavin oxidoreductase

Organism: Escherichia coli K-12 MG1655
EC: 1.5.1.41
General function: Involved in oxidoreductase activity
Specific function: Catalyzes the reduction of soluble flavins by reduced pyridine nucleotides. Seems to reduces the complexed Fe(3+) iron of siderophores to Fe(2+), thus releasing it from the chelator

## Reactions
FADH2 + 2 Fe3+ => FAD + 2 Iron + 2 Hydrogen ion (PMID 21988831)
FAD + Hydrogen ion + NADH => FADH2 + NAD (PMID 21988831)
2 Cob(II)alamin + NAD => 2 Aquacobalamin + NADH (PMID 22102590)
Riboflavin + NADPH + 2 Hydrogen ion => Riboflavin reduced + NADP
NAD(P)+ + FMNH <=> NAD(P)H + Flavin Mononucleotide + Hydrogen ion
Reduced riboflavin + NAD(P)(+) => Riboflavin + NAD(P)H

## Metabolites
Aquacobalamin; Cob(II)alamin; FAD; FADH2; Fe3+; Flavin Mononucleotide; FMNH; Hydrogen ion; Iron; NAD; NADH; NADP; NADPH; Reduced riboflavin; Riboflavin; Water

## Gene Ontology
Function: catalytic activity; oxidoreductase activity
Process: metabolic process; oxidation reduction

## References
PMID 1601132, PMID 9278503, PMID 1379743, PMID 16738553, PMID 10353815, PMID 2050627